dbx1b (ZFIN:ZDB-GENE-000128-11)
Organism: Danio rerio
Type: Gene Ontology causal activity model

Annotated activities:
- dbx1b acts causally upstream of or within cell differentiation in spinal cord [PMID 17994542]